Biosynthesis of cyclosporin C in Beauveria felina

Organism: Beauveria felina (NCBI taxon 37994)
Biosynthetic class: NRPS, Type I
Locus: MF716954.1
Annotation: completeness unknown, quality questionable.

Compounds
cyclosporin C: C62H111N11O13, 1217.8363 Da; SMILES C/C=C/C[C@@H](C)[C@H]([C@H]1C(=O)N[C@H](C(=O)N(CC(=O)N([C@H](C(=O)N[C@H](C(=O)N([C@H](C(=O)N[C@H](C(=O)N[C@@H](C(=O)N([C@H](C(=O)N([C@H](C(=O)N([C@H](C(=O)N1C)C(C)C)C)CC(C)C)C)CC(C)C)C)C)C)CC(C)C)C)C(C)C)CC(C)C)C)C)[C@@H](C)O)O; bioactivity: antifungal at 3.1 µg/mL

Genes, in cluster order
ATQ39424.1 (896 aa, - strand): hypothetical protein
ATQ39425.1 (385 aa, - strand): bZIP transcription factor
ATQ39426.1 (492 aa, + strand): F-box domain protein
cycC (ATQ39428.1; 15237 aa, - strand): cyclosporin C synthetase. predicted role: biosynthetic; domain order Condensation_LCL - AMP-binding - PCP - Condensation_LCL - AMP-binding - nMT - Condensation_LCL - AMP-binding - nMT - PCP - Condensation_LCL - AMP-binding - nMT - PCP - Condensation_LCL - AMP-binding - nMT - PCP - Condensation_LCL - AMP-binding - PCP - Condensation_LCL - AMP-binding - nMT - PCP - Condensation_LCL - AMP-binding - nMT - PCP - Condensation_LCL - AMP-binding - PCP - Condensation_LCL - AMP-binding - nMT - PCP - Condensation_LCL - AMP-binding - PCP - Condensation_DCL
ATQ39427.1 (383 aa, + strand): alanine racemase. predicted role: biosynthetic, additional; domain order Beta_elim_lyase
ATQ39429.1 (1339 aa, - strand): ABC transporter. predicted role: transport
ATQ39430.1 (305 aa, + strand): esterase-like protein. domain order Thioesterase
ATQ39431.1 (455 aa, - strand): cytochrome b2-like protein
ATQ39432.1 (2569 aa, - strand): PKS. predicted role: biosynthetic; domain order PKS_KS(Iterative-KS) - PKS_AT - PKS_DH - cMT - PKS_ER - PKS_KR - PKS_PP
ATQ39433.1 (332 aa, + strand): hypothetical protein
ATQ39434.1 (518 aa, + strand): cytochrome P450. predicted role: biosynthetic, additional; domains p450
ATQ39435.1 (366 aa, - strand): aminotransferase. domain order Aminotran_4
ATQ39436.1 (341 aa, - strand): hypothetical protein

Assembly line
Modules named Unk have no recorded position, so they may be out of order or listed twice.
Module Unk01 on cycC (NRPS type1): adenylation selecting D-alanine [Structure-based inference; Homology]
Module Unk02 on cycC (NRPS type1): adenylation selecting leucine [Structure-based inference; Homology]
Module Unk03 on cycC (NRPS type1): adenylation selecting leucine [Structure-based inference; Homology]
Module Unk04 on cycC (NRPS type1): adenylation selecting valine [Structure-based inference; Homology]
Module Unk05 on cycC (NRPS type1): adenylation selecting E-butenyl-4R-methylthreonine [Structure-based inference; Homology]
Module Unk06 on cycC (NRPS type1): adenylation selecting threonine, 2-aminobutyric acid [Structure-based inference; Homology]
Module Unk07 on cycC (NRPS type1): adenylation selecting glycine [Structure-based inference; Homology]
Module Unk08 on cycC (NRPS type1): adenylation selecting leucine [Structure-based inference; Homology]
Module Unk09 on cycC (NRPS type1): adenylation selecting valine [Structure-based inference; Homology]
Module Unk10 on cycC (NRPS type1): adenylation selecting leucine [Structure-based inference; Homology]
Module Unk11 on cycC (NRPS type1): adenylation selecting alanine [Structure-based inference; Homology]

References: PMID 29396588, doi:10.1007/s00253-018-8792-0